Organism: Homo sapiens
Source: PhosphoSitePlus disease-associated sites

Proteins with other changes (1):
- FBXO4 (F-box protein 4): S12-p mutation of site; PMID 18598945

Disease: esophageal carcinoma
